Curated chemical-gene interactions, Comparative Toxicogenomics Database
Organism: Chrysemys picta

Interactions in context:
- the compound inhibits the reaction [[6-fluorotestosterone co-treated with Norgestrel] binds to and results in increased activity of AR protein] (PMID 33049310)
- the compound binds to and results in decreased activity of ESR1 protein (PMID 33049310)

Compound: Melengestrol Acetate (MeSH D008552)
